Ozone (part 13 of 46)
Homo sapiens, Comparative Toxicogenomics Database, MeSH D010126

- [Volatile Organic Compounds co-treated with Ozone] results in increased oxidation of EPPK1 mRNA (PMID 32699268)
- [Acrolein co-treated with methacrylaldehyde co-treated with alpha-pinene co-treated with Ozone] affects the expression of and affects the oxidation of EPS15L1 mRNA (PMID 32699268)
- [Air Pollutants results in increased abundance of [Acrolein co-treated with methacrylaldehyde co-treated with alpha-pinene co-treated with Ozone]] which affects the expression of and affects the oxidation of EPS15L1 mRNA (PMID 32699268)
- [Volatile Organic Compounds co-treated with Ozone] affects the expression of and affects the oxidation of EPS15L1 mRNA (PMID 32699268)
- [Acrolein co-treated with methacrylaldehyde co-treated with alpha-pinene co-treated with Ozone] results in decreased expression of and results in increased oxidation of EPS8 mRNA (PMID 32699268)
- [Air Pollutants results in increased abundance of [Acrolein co-treated with methacrylaldehyde co-treated with alpha-pinene co-treated with Ozone]] which results in decreased expression of and results in increased oxidation of EPS8 mRNA (PMID 32699268)
- [Volatile Organic Compounds co-treated with Ozone] results in decreased expression of and results in increased oxidation of EPS8 mRNA (PMID 32699268)
- [Acrolein co-treated with methacrylaldehyde co-treated with alpha-pinene co-treated with Ozone] results in increased oxidation of EPS8L1 mRNA (PMID 32699268)
- [Air Pollutants results in increased abundance of [Acrolein co-treated with methacrylaldehyde co-treated with alpha-pinene co-treated with Ozone]] which results in increased oxidation of EPS8L1 mRNA (PMID 32699268)
- [Volatile Organic Compounds co-treated with Ozone] results in increased oxidation of EPS8L1 mRNA (PMID 32699268)
- [Acrolein co-treated with methacrylaldehyde co-treated with alpha-pinene co-treated with Ozone] results in increased oxidation of EPS8L2 mRNA (PMID 32699268)
- [Air Pollutants results in increased abundance of [Acrolein co-treated with methacrylaldehyde co-treated with alpha-pinene co-treated with Ozone]] which results in increased oxidation of EPS8L2 mRNA (PMID 32699268)
- [Volatile Organic Compounds co-treated with Ozone] results in increased oxidation of EPS8L2 mRNA (PMID 32699268)
- [Acrolein co-treated with methacrylaldehyde co-treated with alpha-pinene co-treated with Ozone] results in increased oxidation of ERBB2 mRNA (PMID 32699268)
- [Air Pollutants results in increased abundance of [Acrolein co-treated with methacrylaldehyde co-treated with alpha-pinene co-treated with Ozone]] which results in increased oxidation of ERBB2 mRNA (PMID 32699268)
- [Air Pollutants results in increased abundance of Ozone] which results in increased expression of ERBB2 mRNA (PMID 22196529)
- Cannabidiol inhibits the reaction [[Oxygen co-treated with Ozone] results in decreased expression of ERBB2 mRNA] (PMID 32992648)
- [Oxygen co-treated with Ozone co-treated with Cannabidiol] results in decreased expression of ERBB2 mRNA (PMID 32992648)
- [Oxygen co-treated with Ozone] inhibits the reaction [Cannabidiol results in decreased expression of ERBB2 mRNA] (PMID 32992648)
- [Oxygen co-treated with Ozone] results in decreased expression of ERBB2 mRNA (PMID 32992648)
- [Volatile Organic Compounds co-treated with Ozone] results in increased oxidation of ERBB2 mRNA (PMID 32699268)
- [Acrolein co-treated with methacrylaldehyde co-treated with alpha-pinene co-treated with Ozone] results in decreased expression of ERC1 mRNA (PMID 32699268)
- [Air Pollutants results in increased abundance of [Acrolein co-treated with methacrylaldehyde co-treated with alpha-pinene co-treated with Ozone]] which results in decreased expression of ERC1 mRNA (PMID 32699268)
- [Volatile Organic Compounds co-treated with Ozone] results in decreased expression of ERC1 mRNA (PMID 32699268)
- [Acrolein co-treated with methacrylaldehyde co-treated with alpha-pinene co-treated with Ozone] results in increased oxidation of ERCC1 mRNA (PMID 32699268)
- [Air Pollutants results in increased abundance of [Acrolein co-treated with methacrylaldehyde co-treated with alpha-pinene co-treated with Ozone]] which results in increased oxidation of ERCC1 mRNA (PMID 32699268)
- [Volatile Organic Compounds co-treated with Ozone] results in increased oxidation of ERCC1 mRNA (PMID 32699268)
- [Acrolein co-treated with methacrylaldehyde co-treated with alpha-pinene co-treated with Ozone] results in increased expression of ERCC2 mRNA (PMID 32699268)
- [Air Pollutants results in increased abundance of [Acrolein co-treated with methacrylaldehyde co-treated with alpha-pinene co-treated with Ozone]] which results in increased expression of ERCC2 mRNA (PMID 32699268)
- [Volatile Organic Compounds co-treated with Ozone] results in increased expression of ERCC2 mRNA (PMID 32699268)
- [Acrolein co-treated with methacrylaldehyde co-treated with alpha-pinene co-treated with Ozone] results in increased oxidation of ERCC6 mRNA (PMID 32699268)
- [Air Pollutants results in increased abundance of [Acrolein co-treated with methacrylaldehyde co-treated with alpha-pinene co-treated with Ozone]] which results in increased oxidation of ERCC6 mRNA (PMID 32699268)
- [Volatile Organic Compounds co-treated with Ozone] results in increased oxidation of ERCC6 mRNA (PMID 32699268)
- [Acrolein co-treated with methacrylaldehyde co-treated with alpha-pinene co-treated with Ozone] results in decreased expression of EREG mRNA (PMID 32699268)
- [Air Pollutants results in increased abundance of [Acrolein co-treated with methacrylaldehyde co-treated with alpha-pinene co-treated with Ozone]] which results in decreased expression of EREG mRNA (PMID 32699268)
- [Volatile Organic Compounds co-treated with Ozone] results in decreased expression of EREG mRNA (PMID 32699268)
- [Air Pollutants results in increased abundance of Ozone] which affects the expression of ERF mRNA (PMID 35430440)
- [Air Pollutants results in increased abundance of Ozone] which affects the expression of ERH mRNA (PMID 35430440)
- [Acrolein co-treated with methacrylaldehyde co-treated with alpha-pinene co-treated with Ozone] results in increased oxidation of ERLEC1 mRNA (PMID 32699268)
- [Air Pollutants results in increased abundance of [Acrolein co-treated with methacrylaldehyde co-treated with alpha-pinene co-treated with Ozone]] which results in increased oxidation of ERLEC1 mRNA (PMID 32699268)
- [Volatile Organic Compounds co-treated with Ozone] results in increased oxidation of ERLEC1 mRNA (PMID 32699268)
- [Air Pollutants results in increased abundance of Ozone] which affects the expression of ERMN mRNA (PMID 35430440)
- [Air Pollutants results in increased abundance of Ozone] which affects the expression of ERP44 mRNA (PMID 35430440)
- [Air Pollutants results in increased abundance of Ozone] which affects the expression of ESD mRNA (PMID 35430440)
- [Air Pollutants results in increased abundance of Ozone] which affects the expression of ESR1 mRNA (PMID 35430440)
- [Air Pollutants results in increased abundance of Ozone] which affects the expression of ESRRA mRNA (PMID 35430440)
- [Air Pollutants results in increased abundance of Ozone] which affects the expression of ESYT1 mRNA (PMID 35430440)
- [Acrolein co-treated with methacrylaldehyde co-treated with alpha-pinene co-treated with Ozone] results in increased oxidation of ESYT2 mRNA (PMID 32699268)
- [Air Pollutants results in increased abundance of [Acrolein co-treated with methacrylaldehyde co-treated with alpha-pinene co-treated with Ozone]] which results in increased oxidation of ESYT2 mRNA (PMID 32699268)
- [Volatile Organic Compounds co-treated with Ozone] results in increased oxidation of ESYT2 mRNA (PMID 32699268)
- [Air Pollutants results in increased abundance of Ozone] which affects the expression of ETF1 mRNA (PMID 35430440)
- [Acrolein co-treated with methacrylaldehyde co-treated with alpha-pinene co-treated with Ozone] results in increased expression of ETFA mRNA (PMID 32699268)
- [Air Pollutants results in increased abundance of [Acrolein co-treated with methacrylaldehyde co-treated with alpha-pinene co-treated with Ozone]] which results in increased expression of ETFA mRNA (PMID 32699268)
- [Air Pollutants results in increased abundance of Ozone] which affects the expression of ETFA mRNA (PMID 35430440)
- [Volatile Organic Compounds co-treated with Ozone] results in increased expression of ETFA mRNA (PMID 32699268)
- [Aripiprazole co-treated with Ozone] results in increased expression of ETS1 mRNA (PMID 31476115)
- [Acrolein co-treated with methacrylaldehyde co-treated with Ozone] results in increased expression of ETS2 mRNA (PMID 32845096)
- [Acrolein co-treated with methacrylaldehyde co-treated with alpha-pinene co-treated with Ozone] results in increased expression of ETV1 mRNA (PMID 32699268)
- [Air Pollutants results in increased abundance of [Acrolein co-treated with methacrylaldehyde co-treated with alpha-pinene co-treated with Ozone]] which results in increased expression of ETV1 mRNA (PMID 32699268)
- [Volatile Organic Compounds co-treated with Ozone] results in increased expression of ETV1 mRNA (PMID 32699268)
- [Air Pollutants results in increased abundance of Ozone] which results in increased expression of ETV5 mRNA (PMID 26035830)
- [Air Pollutants results in increased abundance of Ozone] which affects the expression of EVI2A mRNA (PMID 35430440)
- [Air Pollutants results in increased abundance of Ozone] which affects the expression of EVI2B mRNA (PMID 35430440)
- [Air Pollutants results in increased abundance of Ozone] which affects the expression of EVI5 mRNA (PMID 35430440)
- [Air Pollutants results in increased abundance of Ozone] which affects the expression of EVL mRNA (PMID 35430440)
- [Acrolein co-treated with methacrylaldehyde co-treated with alpha-pinene co-treated with Ozone] results in increased oxidation of EVPL mRNA (PMID 32699268)
- [Air Pollutants results in increased abundance of [Acrolein co-treated with methacrylaldehyde co-treated with alpha-pinene co-treated with Ozone]] which results in increased oxidation of EVPL mRNA (PMID 32699268)
- [Volatile Organic Compounds co-treated with Ozone] results in increased oxidation of EVPL mRNA (PMID 32699268)
- [Acrolein co-treated with methacrylaldehyde co-treated with alpha-pinene co-treated with Ozone] results in decreased expression of EWSR1 mRNA (PMID 32699268)
- [Air Pollutants results in increased abundance of [Acrolein co-treated with methacrylaldehyde co-treated with alpha-pinene co-treated with Ozone]] which results in decreased expression of EWSR1 mRNA (PMID 32699268)
- [Volatile Organic Compounds co-treated with Ozone] results in decreased expression of EWSR1 mRNA (PMID 32699268)
- [Acrolein co-treated with methacrylaldehyde co-treated with Ozone] results in increased oxidation of EXD2 mRNA (PMID 32845096)
- [Air Pollutants results in increased abundance of Ozone] which affects the expression of EXD2 mRNA (PMID 35430440)
- [Acrolein co-treated with methacrylaldehyde co-treated with alpha-pinene co-treated with Ozone] results in increased oxidation of EXO1 mRNA (PMID 32699268)
- [Air Pollutants results in increased abundance of [Acrolein co-treated with methacrylaldehyde co-treated with alpha-pinene co-treated with Ozone]] which results in increased oxidation of EXO1 mRNA (PMID 32699268)
- [Volatile Organic Compounds co-treated with Ozone] results in increased oxidation of EXO1 mRNA (PMID 32699268)
- [Acrolein co-treated with methacrylaldehyde co-treated with alpha-pinene co-treated with Ozone] results in increased oxidation of EXOC3 mRNA (PMID 32699268)
- [Air Pollutants results in increased abundance of [Acrolein co-treated with methacrylaldehyde co-treated with alpha-pinene co-treated with Ozone]] which results in increased oxidation of EXOC3 mRNA (PMID 32699268)
- [Air Pollutants results in increased abundance of Ozone] which affects the expression of EXOC3 mRNA (PMID 35430440)
- [Volatile Organic Compounds co-treated with Ozone] results in increased oxidation of EXOC3 mRNA (PMID 32699268)
- [Acrolein co-treated with methacrylaldehyde co-treated with alpha-pinene co-treated with Ozone] results in increased oxidation of EXOC4 mRNA (PMID 32699268)
- [Acrolein co-treated with methacrylaldehyde co-treated with Ozone] results in increased oxidation of EXOC4 mRNA (PMID 32845096)
- [Air Pollutants results in increased abundance of [Acrolein co-treated with methacrylaldehyde co-treated with alpha-pinene co-treated with Ozone]] which results in increased oxidation of EXOC4 mRNA (PMID 32699268)
- [Air Pollutants results in increased abundance of Ozone] which affects the expression of EXOC4 mRNA (PMID 35430440)
- [Volatile Organic Compounds co-treated with Ozone] results in increased oxidation of EXOC4 mRNA (PMID 32699268)
- [Air Pollutants results in increased abundance of Ozone] which affects the expression of EXOSC1 mRNA (PMID 35430440)
- [Air Pollutants results in increased abundance of Ozone] which affects the expression of EXOSC2 mRNA (PMID 35430440)
- [Air Pollutants results in increased abundance of Ozone] which affects the expression of EXOSC3 mRNA (PMID 35430440)
- [Acrolein co-treated with methacrylaldehyde co-treated with alpha-pinene co-treated with Ozone] results in increased oxidation of EXOSC5 mRNA (PMID 32699268)
- [Air Pollutants results in increased abundance of [Acrolein co-treated with methacrylaldehyde co-treated with alpha-pinene co-treated with Ozone]] which results in increased oxidation of EXOSC5 mRNA (PMID 32699268)
- [Volatile Organic Compounds co-treated with Ozone] results in increased oxidation of EXOSC5 mRNA (PMID 32699268)
- [Air Pollutants results in increased abundance of Ozone] which affects the expression of EXOSC8 mRNA (PMID 35430440)
- [Air Pollutants results in increased abundance of Ozone] which affects the methylation of EXT1 gene (PMID 35835166)
- [Air Pollutants results in increased abundance of Ozone] which affects the expression of EXTL3 mRNA (PMID 35430440)
- [Acrolein co-treated with methacrylaldehyde co-treated with alpha-pinene co-treated with Ozone] affects the expression of EYA1 mRNA (PMID 32699268)
- [Air Pollutants results in increased abundance of [Acrolein co-treated with methacrylaldehyde co-treated with alpha-pinene co-treated with Ozone]] which affects the expression of EYA1 mRNA (PMID 32699268)
- [Volatile Organic Compounds co-treated with Ozone] affects the expression of EYA1 mRNA (PMID 32699268)
- [Acrolein co-treated with methacrylaldehyde co-treated with alpha-pinene co-treated with Ozone] results in increased oxidation of EZR mRNA (PMID 32699268)
- [Air Pollutants results in increased abundance of [Acrolein co-treated with methacrylaldehyde co-treated with alpha-pinene co-treated with Ozone]] which results in increased oxidation of EZR mRNA (PMID 32699268)
- [Volatile Organic Compounds co-treated with Ozone] results in increased oxidation of EZR mRNA (PMID 32699268)
- [Acrolein co-treated with methacrylaldehyde co-treated with alpha-pinene co-treated with Ozone] results in increased expression of F11R mRNA (PMID 32699268)
- [Acrolein co-treated with methacrylaldehyde co-treated with Ozone] results in increased expression of F11R mRNA (PMID 32845096)
- [Air Pollutants results in increased abundance of [Acrolein co-treated with methacrylaldehyde co-treated with alpha-pinene co-treated with Ozone]] which results in increased expression of F11R mRNA (PMID 32699268)
- [Volatile Organic Compounds co-treated with Ozone] results in increased expression of F11R mRNA (PMID 32699268)
- Aripiprazole inhibits the reaction [Ozone results in increased expression of F2RL1 mRNA] (PMID 31476115)
- [Air Pollutants results in increased abundance of Ozone] which affects the expression of F8A2 mRNA (PMID 35430440)
- [Air Pollutants results in increased abundance of Ozone] which affects the expression of F8A3 mRNA (PMID 35430440)
- [Air Pollutants results in increased abundance of Ozone] which affects the expression of FAAP20 mRNA (PMID 35430440)
- [Air Pollutants results in increased abundance of Ozone] which affects the expression of FADS1 mRNA (PMID 35430440)
- [Acrolein co-treated with methacrylaldehyde co-treated with alpha-pinene co-treated with Ozone] results in increased oxidation of FAH mRNA (PMID 32699268)
- [Air Pollutants results in increased abundance of [Acrolein co-treated with methacrylaldehyde co-treated with alpha-pinene co-treated with Ozone]] which results in increased oxidation of FAH mRNA (PMID 32699268)
- [Volatile Organic Compounds co-treated with Ozone] results in increased oxidation of FAH mRNA (PMID 32699268)
- [Acrolein co-treated with methacrylaldehyde co-treated with alpha-pinene co-treated with Ozone] results in increased expression of FAM114A1 mRNA (PMID 32699268)
- [Air Pollutants results in increased abundance of [Acrolein co-treated with methacrylaldehyde co-treated with alpha-pinene co-treated with Ozone]] which results in increased expression of FAM114A1 mRNA (PMID 32699268)
- [Volatile Organic Compounds co-treated with Ozone] results in increased expression of FAM114A1 mRNA (PMID 32699268)
- [Air Pollutants results in increased abundance of Ozone] which affects the expression of FAM120A mRNA (PMID 35430440)
- [Air Pollutants results in increased abundance of Ozone] which affects the expression of FAM120AOS mRNA (PMID 35430440)
- [Air Pollutants results in increased abundance of Ozone] which affects the expression of FAM131A mRNA (PMID 35430440)
- [Acrolein co-treated with methacrylaldehyde co-treated with alpha-pinene co-treated with Ozone] results in increased oxidation of FAM133B mRNA (PMID 32699268)
- [Acrolein co-treated with methacrylaldehyde co-treated with Ozone] results in increased oxidation of FAM133B mRNA (PMID 32845096)
- [Air Pollutants results in increased abundance of [Acrolein co-treated with methacrylaldehyde co-treated with alpha-pinene co-treated with Ozone]] which results in increased oxidation of FAM133B mRNA (PMID 32699268)
- [Volatile Organic Compounds co-treated with Ozone] results in increased oxidation of FAM133B mRNA (PMID 32699268)
- [Air Pollutants results in increased abundance of Ozone] which affects the expression of FAM156A mRNA (PMID 35430440)
- [Acrolein co-treated with methacrylaldehyde co-treated with Ozone] results in increased expression of FAM156B mRNA (PMID 32845096)
- [Air Pollutants results in increased abundance of Ozone] which affects the expression of FAM174A mRNA (PMID 35430440)
- [Acrolein co-treated with methacrylaldehyde co-treated with alpha-pinene co-treated with Ozone] results in increased expression of FAM193A mRNA (PMID 32699268)
- [Air Pollutants results in increased abundance of [Acrolein co-treated with methacrylaldehyde co-treated with alpha-pinene co-treated with Ozone]] which results in increased expression of FAM193A mRNA (PMID 32699268)
- [Volatile Organic Compounds co-treated with Ozone] results in increased expression of FAM193A mRNA (PMID 32699268)
- [Air Pollutants results in increased abundance of Ozone] which affects the expression of FAM193B mRNA (PMID 35430440)
- [Air Pollutants results in increased abundance of Ozone] which affects the expression of FAM200B mRNA (PMID 35430440)
- [Air Pollutants results in increased abundance of Ozone] which affects the expression of FAM214A mRNA (PMID 35430440)
- [Acrolein co-treated with methacrylaldehyde co-treated with alpha-pinene co-treated with Ozone] results in increased oxidation of FAM216A mRNA (PMID 32699268)
- [Air Pollutants results in increased abundance of [Acrolein co-treated with methacrylaldehyde co-treated with alpha-pinene co-treated with Ozone]] which results in increased oxidation of FAM216A mRNA (PMID 32699268)
- [Volatile Organic Compounds co-treated with Ozone] results in increased oxidation of FAM216A mRNA (PMID 32699268)
- [Air Pollutants results in increased abundance of Ozone] which affects the expression of FAM220A mRNA (PMID 35430440)
- [Acrolein co-treated with methacrylaldehyde co-treated with alpha-pinene co-treated with Ozone] results in decreased expression of FAM47E-STBD1 mRNA (PMID 32699268)
- [Air Pollutants results in increased abundance of [Acrolein co-treated with methacrylaldehyde co-treated with alpha-pinene co-treated with Ozone]] which results in decreased expression of FAM47E-STBD1 mRNA (PMID 32699268)
- [Air Pollutants results in increased abundance of Ozone] which affects the expression of FAM47E-STBD1 mRNA (PMID 35430440)
- [Volatile Organic Compounds co-treated with Ozone] results in decreased expression of FAM47E-STBD1 mRNA (PMID 32699268)
- [Acrolein co-treated with methacrylaldehyde co-treated with alpha-pinene co-treated with Ozone] results in increased expression of FAM50B mRNA (PMID 32699268)
- [Air Pollutants results in increased abundance of [Acrolein co-treated with methacrylaldehyde co-treated with alpha-pinene co-treated with Ozone]] which results in increased expression of FAM50B mRNA (PMID 32699268)
- [Volatile Organic Compounds co-treated with Ozone] results in increased expression of FAM50B mRNA (PMID 32699268)
- [Acrolein co-treated with methacrylaldehyde co-treated with Ozone] results in decreased expression of FAM53A mRNA (PMID 32845096)
- [Air Pollutants results in increased abundance of Ozone] which affects the methylation of FAM53A gene (PMID 35835166)
- [Acrolein co-treated with methacrylaldehyde co-treated with alpha-pinene co-treated with Ozone] results in increased expression of FAM53B mRNA (PMID 32699268)
- [Air Pollutants results in increased abundance of [Acrolein co-treated with methacrylaldehyde co-treated with alpha-pinene co-treated with Ozone]] which results in increased expression of FAM53B mRNA (PMID 32699268)
- [Volatile Organic Compounds co-treated with Ozone] results in increased expression of FAM53B mRNA (PMID 32699268)
- [Air Pollutants results in increased abundance of Ozone] which affects the expression of FAM53C mRNA (PMID 35430440)
- [[Ozone results in increased oxidation of dimethylselenide] which results in increased expression of TNRC6B-DT mRNA] which results in increased expression of FAM83F mRNA (PMID 33656867)
- [Air Pollutants results in increased abundance of Ozone] which affects the expression of FAM98B mRNA (PMID 35430440)
- [Acrolein co-treated with methacrylaldehyde co-treated with alpha-pinene co-treated with Ozone] results in increased oxidation of FANCD2 mRNA (PMID 32699268)
- [Air Pollutants results in increased abundance of [Acrolein co-treated with methacrylaldehyde co-treated with alpha-pinene co-treated with Ozone]] which results in increased oxidation of FANCD2 mRNA (PMID 32699268)
- [Volatile Organic Compounds co-treated with Ozone] results in increased oxidation of FANCD2 mRNA (PMID 32699268)
- [Air Pollutants results in increased abundance of Ozone] which affects the expression of FANCF mRNA (PMID 35430440)
- [Air Pollutants results in increased abundance of Ozone] which affects the expression of FARS2 mRNA (PMID 35430440)
- [Acrolein co-treated with methacrylaldehyde co-treated with alpha-pinene co-treated with Ozone] results in increased oxidation of FARSA mRNA (PMID 32699268)
- [Acrolein co-treated with methacrylaldehyde co-treated with Ozone] results in increased oxidation of FARSA mRNA (PMID 32845096)
- [Air Pollutants results in increased abundance of [Acrolein co-treated with methacrylaldehyde co-treated with alpha-pinene co-treated with Ozone]] which results in increased oxidation of FARSA mRNA (PMID 32699268)
- [Volatile Organic Compounds co-treated with Ozone] results in increased oxidation of FARSA mRNA (PMID 32699268)
- [Acrolein co-treated with methacrylaldehyde co-treated with alpha-pinene co-treated with Ozone] results in increased expression of FAS mRNA (PMID 32699268)
- [Air Pollutants results in increased abundance of [Acrolein co-treated with methacrylaldehyde co-treated with alpha-pinene co-treated with Ozone]] which results in increased expression of FAS mRNA (PMID 32699268)
- [Volatile Organic Compounds co-treated with Ozone] results in increased expression of FAS mRNA (PMID 32699268)
- [Acrolein co-treated with methacrylaldehyde co-treated with alpha-pinene co-treated with Ozone] results in increased expression of FASN mRNA (PMID 32699268)
- [Air Pollutants results in increased abundance of [Acrolein co-treated with methacrylaldehyde co-treated with alpha-pinene co-treated with Ozone]] which results in increased expression of FASN mRNA (PMID 32699268)
- [Volatile Organic Compounds co-treated with Ozone] results in increased expression of FASN mRNA (PMID 32699268)
- [Acrolein co-treated with methacrylaldehyde co-treated with alpha-pinene co-treated with Ozone] results in increased expression of FASTK mRNA (PMID 32699268)
- [Air Pollutants results in increased abundance of [Acrolein co-treated with methacrylaldehyde co-treated with alpha-pinene co-treated with Ozone]] which results in increased expression of FASTK mRNA (PMID 32699268)
- [Air Pollutants results in increased abundance of Ozone] which affects the expression of FASTK mRNA (PMID 35430440)
- [Volatile Organic Compounds co-treated with Ozone] results in increased expression of FASTK mRNA (PMID 32699268)
- [Acrolein co-treated with methacrylaldehyde co-treated with alpha-pinene co-treated with Ozone] results in increased oxidation of FAT1 mRNA (PMID 32699268)
- [Air Pollutants results in increased abundance of [Acrolein co-treated with methacrylaldehyde co-treated with alpha-pinene co-treated with Ozone]] which results in increased oxidation of FAT1 mRNA (PMID 32699268)
- [Volatile Organic Compounds co-treated with Ozone] results in increased oxidation of FAT1 mRNA (PMID 32699268)
- [Air Pollutants results in increased abundance of Ozone] which affects the expression of FAU mRNA (PMID 35430440)
- [Acrolein co-treated with methacrylaldehyde co-treated with alpha-pinene co-treated with Ozone] results in increased oxidation of FBN2 mRNA (PMID 32699268)
- [Air Pollutants results in increased abundance of [Acrolein co-treated with methacrylaldehyde co-treated with alpha-pinene co-treated with Ozone]] which results in increased oxidation of FBN2 mRNA (PMID 32699268)
- [Volatile Organic Compounds co-treated with Ozone] results in increased oxidation of FBN2 mRNA (PMID 32699268)
- [Air Pollutants results in increased abundance of Ozone] which affects the expression of FBRS mRNA (PMID 35430440)
- [Air Pollutants results in increased abundance of Ozone] which affects the expression of FBRSL1 mRNA (PMID 35430440)
- [Air Pollutants results in increased abundance of Ozone] which affects the expression of FBXL15 mRNA (PMID 35430440)
- [Air Pollutants results in increased abundance of Ozone] which affects the expression of FBXL17 mRNA (PMID 35430440)
- [Air Pollutants results in increased abundance of Ozone] which affects the expression of FBXL18 mRNA (PMID 35430440)
- [Acrolein co-treated with methacrylaldehyde co-treated with alpha-pinene co-treated with Ozone] results in increased oxidation of FBXL19 mRNA (PMID 32699268)
- [Air Pollutants results in increased abundance of [Acrolein co-treated with methacrylaldehyde co-treated with alpha-pinene co-treated with Ozone]] which results in increased oxidation of FBXL19 mRNA (PMID 32699268)
- [Air Pollutants results in increased abundance of Ozone] which affects the expression of FBXL19 mRNA (PMID 35430440)
- [Volatile Organic Compounds co-treated with Ozone] results in increased oxidation of FBXL19 mRNA (PMID 32699268)
- [Air Pollutants results in increased abundance of Ozone] which affects the expression of FBXL20 mRNA (PMID 35430440)
- [Air Pollutants results in increased abundance of Ozone] which affects the expression of FBXL22 mRNA (PMID 35430440)
- [Acrolein co-treated with methacrylaldehyde co-treated with alpha-pinene co-treated with Ozone] results in decreased expression of FBXL4 mRNA (PMID 32699268)
- [Air Pollutants results in increased abundance of [Acrolein co-treated with methacrylaldehyde co-treated with alpha-pinene co-treated with Ozone]] which results in decreased expression of FBXL4 mRNA (PMID 32699268)
- [Volatile Organic Compounds co-treated with Ozone] results in decreased expression of FBXL4 mRNA (PMID 32699268)
- [Acrolein co-treated with methacrylaldehyde co-treated with alpha-pinene co-treated with Ozone] results in increased oxidation of FBXL6 mRNA (PMID 32699268)
- [Air Pollutants results in increased abundance of [Acrolein co-treated with methacrylaldehyde co-treated with alpha-pinene co-treated with Ozone]] which results in increased oxidation of FBXL6 mRNA (PMID 32699268)
- [Volatile Organic Compounds co-treated with Ozone] results in increased oxidation of FBXL6 mRNA (PMID 32699268)
- [Air Pollutants results in increased abundance of Ozone] which affects the methylation of FBXO27 gene (PMID 35835166)
- [Acrolein co-treated with methacrylaldehyde co-treated with alpha-pinene co-treated with Ozone] results in decreased expression of and results in increased oxidation of FBXO3 mRNA (PMID 32699268)
- [Air Pollutants results in increased abundance of [Acrolein co-treated with methacrylaldehyde co-treated with alpha-pinene co-treated with Ozone]] which results in decreased expression of and results in increased oxidation of FBXO3 mRNA (PMID 32699268)
- [Volatile Organic Compounds co-treated with Ozone] results in decreased expression of and results in increased oxidation of FBXO3 mRNA (PMID 32699268)
- [Air Pollutants results in increased abundance of Ozone] which affects the expression of FBXO33 mRNA (PMID 35430440)
- [Acrolein co-treated with methacrylaldehyde co-treated with alpha-pinene co-treated with Ozone] results in increased oxidation of FBXO36 mRNA (PMID 32699268)
